2-OH-Estradiol (cpd03146) in ModelSEED biochemistry

formula C18H24O3, charge 0, mass 288.0; SMILES C[C@]12CC[C@@H]3c4cc(O)c(O)cc4CC[C@H]3[C@@H]1CC[C@@H]2O; InChIKey DILDHNKDVHLEQB-XSSYPUMDSA-N

Synonyms: (17 beta)-estra-1,3,5(10)-triene-2,3,17-triol; (17beta)-estra-1,3,5(10)-triene-2,3,17-triol; 2-Hydroxyestradiol; 2-Hydroxyestradiol-17beta; 2-OH-E2; 2-hydroxy-17beta-estradiol; 2-hydroxyestradiol; 2-hydroxyestradiol-17 alpha

KEGG C05301; MetaCyc 2-HYDROXY-ESTRADIOL; ChEBI 28744

Formed in:
- NADH + O2 + H+ + Estradiol => H2O + NAD + 2-OH-Estradiol (rxn02214, EC 1.14.14.1)
- NADPH + O2 + H+ + Estradiol => H2O + NADP + 2-OH-Estradiol (rxn02216, EC 1.14.14.1)
- O2 + Estradiol + reduced [NADPH--hemoprotein reductase] <=> H2O + H+ + 2-OH-Estradiol + oxidized [NADPH--hemoprotein reductase] (rxn52421)
- Adenosine 3-5-bisphosphate + H+ + 2-hydroxy-17beta-estradiol 3-sulfate => 3-phosphoadenylylsulfate + 2-OH-Estradiol (rxn53068)
Consumed in:
- S-Adenosyl-L-methionine + 2-OH-Estradiol <=> S-Adenosyl-homocysteine + H+ + 2-Methoxyestradiol-17beta (rxn03260, EC 2.1.1.6)
- UDPglucuronate + 2-OH-Estradiol <=> UDP + H+ + 2-hydroxy-17beta-estradiol 3-O-(beta-D-glucuronate) (rxn53401)
- UDPglucuronate + 2-OH-Estradiol <=> UDP + H+ + 17beta-estradiol 2-O-(beta-D-glucuronate) (rxn53405)
- S-Adenosyl-L-methionine + 2-OH-Estradiol <=> S-Adenosyl-homocysteine + H+ + 2-hydroxy-3-methoxy-17beta-estradiol (rxn53418)